OR486
Homo sapiens, Comparative Toxicogenomics Database, MeSH C057726

Interactions in context:
- OR486 inhibits the reaction [Estradiol results in decreased phosphorylation of MAPK1 protein] (PMID 15292328)
- OR486 inhibits the reaction [Estradiol results in decreased phosphorylation of MAPK3 protein] (PMID 15292328)
